MNXR150957: beta-amyrin,[reduced NADPH---hemoprotein reductase]:oxygen oxidoreductase (28-hydroxylating)

Reaction: beta-amyrin + 3 [Reduced NADPH---hemoprotein reductase] + 3 O2 = oleanolate + 3 [Oxidized NADPH---hemoprotein reductase] + 4 H2O
Not balanced or not checked.
Compounds:
- beta-amyrin (MNXM1077; chebi:10352), C30H50O, charge 0, SMILES CC1(C)CC[C@]2(C)CC[C@]3(C)C(=CC[C@@H]4[C@@]5(C)CC[C@H](O)C(C)(C)[C@@H]5CC[C@]43C)[C@@H]2C1
- [Reduced NADPH---hemoprotein reductase] (MNXM728239; keggC:C03024)
- O2 (MNXM735438; chebi:15379), O2, charge 0, SMILES O=O
- oleanolate (MNXM20060; chebi:82828), C30H47O3, charge -1, SMILES CC1(C)CC[C@]2(C(=O)[O-])CC[C@]3(C)C(=CC[C@@H]4[C@@]5(C)CC[C@H](O)C(C)(C)[C@@H]5CC[C@]43C)[C@@H]2C1
- [Oxidized NADPH---hemoprotein reductase] (MNXM729103; keggC:C03161)
- H2O (WATER; mnx:WATER), H2O, charge 0, SMILES [H]O[H]
EC numbers: 1.14.14.126 (beta-amyrin 28-monooxygenase)

The same reaction in each source database:
- KEGG R10924 (beta-amyrin,[reduced NADPH---hemoprotein reductase]:oxygen oxidoreductase (28-hydroxylating)): beta-Amyrin + 3 Oxygen + 3 [Reduced NADPH---hemoprotein reductase] <=> Oleanolic acid + 3 [Oxidized NADPH---hemoprotein reductase] + 4 H2O
